Tetrahydrofolate interconversion in Streptococcus thermophilus (strain ATCC BAA-250 / LMG 18311)

Class: One-carbon metabolism

Member: Formate--tetrahydrofolate ligase, gene fhs (stu0791), UniProt Q5M4U2, EC 6.3.4.3
  (6S)-5,6,7,8-tetrahydrofolate + formate + ATP = (6R)-10-formyltetrahydrofolate + ADP + phosphate [RHEA:20221]
  Evidence for the pathway: by sequence model
Member: Bifunctional protein FolD, gene folD (stu0611), UniProt Q5M583, EC 1.5.1.5, 3.5.4.9
  (6R)-5,10-methylene-5,6,7,8-tetrahydrofolate + NADP(+) = (6R)-5,10-methenyltetrahydrofolate + NADPH [RHEA:22812]
  (6R)-5,10-methenyltetrahydrofolate + H2O = (6R)-10-formyltetrahydrofolate + H(+) [RHEA:23700]
  Function: Catalyzes the oxidation of 5,10-methylenetetrahydrofolate to 5,10-methenyltetrahydrofolate and then the hydrolysis of 5,10-methenyltetrahydrofolate to 10-formyltetrahydrofolate.
  Evidence for the pathway: by sequence model
Member: Serine hydroxymethyltransferase, gene glyA (stu0755), UniProt Q5M4W1, EC 2.1.2.1
  (6R)-5,10-methylene-5,6,7,8-tetrahydrofolate + glycine + H2O = (6S)-5,6,7,8-tetrahydrofolate + L-serine [RHEA:15481]
  Cofactors: pyridoxal 5'-phosphate
  Location: Cytoplasm
  Evidence for the pathway: by sequence model
